Organism: Arabidopsis thaliana
EC: 2.3.3.13

## Reactions catalysed
Oxoglutaric acid + Acetyl-CoA + Water => Homocitric acid + Coenzyme A + Hydrogen Ion

## Function
Catalyzes the condensation of the acetyl group of acetyl-CoA with 3-methyl-2-oxobutanoate (2-oxoisovalerate) to form 3-carboxy-3-hydroxy-4-methylpentanoate (2-isopropylmalate). Involved in Leu biosynthesis, but do not participate in the chain elongation of glucosinolates.

Enzyme or complex: Homocitrate synthase, cytosolic isozyme (2-isopropylmalate synthase 1, chloroplastic, IPMS1, UniProt Q9LPR4)